Reaction mechanism for the prebiotic synthesis of ribonucleosides by an abiotic salvage pathway using Rib-1-P as the intermediate
Abiotic synthesis of purine and pyrimidine ribonucleosides in aqueous microdroplets. Inho Nam, et al. Proc Natl Acad Sci U S A. 2018 Jan 2;115(1):36-40. PMC5776833, F1
